Pathway figure: IL-6 signaling pathways
Paper: Interleukin-6 role in head and neck squamous cell carcinoma progression. Moaz M. Choudhary, et al. World J Otorhinolaryngol Head Neck Surg. 2016 Jun;2(2):90-97. PMC5698512, F1
Candidate Homo sapiens genes, from OCR of the figure and alias matching: ADAM17, CCND1, MTOR, NANOG

Caption: IL-6 signaling pathways. IL-6 can mediate its intracellular signal by using both membrane-bound IL-6 receptor (IL-6 classical signaling) or soluble IL-6 receptor (IL-6 trans-signaling). In the classical IL-6 signaling, IL-6 binds to membrane-bound IL-6R (non-signaling receptor) and gp130 (signaling arm of IL-6 receptor) to form a complex. A complete functional complex consists of dimers of IL-6, IL-6R and gp130. IL-6 trans-signaling occurs in cells that lacks IL-6R. In this pathway, IL-6 first binds to soluble IL-6R (sIL-6R) to form a complex and then this complex binds to gp130 at the cell surface to mediate the intracellular signaling. A soluble form of IL-6 is released from cell surfaces by proteolytic cleavage (ADAM 17) or splicing of IL-6R mRNA. In both types of signaling, JAKs binds to Box1 and 2 of gp130 which leads to activation of JAKs. STATs also binds to gp130 but are phosphorylated by JAKs. IL-6 also activate PI3K/Akt pathway via JAKs. Both SOCS and SHP2 bind to gp130 via tyrosine 759. SOCS negatively regulate IL-6/STAT3 signaling by inhibiting both JAKs and STATs. SHP2 plays an important role in relating IL-6-mediated MAPK signaling.
